Sulfatase oxidation in Bacteroides thetaiotaomicron (strain ATCC 29148 / DSM 2079 / JCM 5827 / CCUG 10774 / NCTC 10582 / VPI-5482 / E50)

Class: Protein modification

Member: Serine-type anaerobic sulfatase-maturating enzyme, gene chuR (BT_0238), UniProt Q02550, EC 1.1.98.7
  L-seryl-[sulfatase] + S-adenosyl-L-methionine = 3-oxo-L-alanyl-[sulfatase] + 5'-deoxyadenosine + L-methionine + H(+) [RHEA:17609] PMID:18408004
  Cofactors: [4Fe-4S] cluster
